methamidophos
Cotesia vestalis, Comparative Toxicogenomics Database, MeSH C014655

Methamidophos results in decreased activity of protein:
- ACHE (PMID 17533655)
